L-homocysteine biosynthesis in Mycobacterium bovis (strain BCG / Pasteur 1173P2)

Class: Amino-acid biosynthesis

Sub-pathway: L-homocysteine from S-adenosyl-L-homocysteine
Step 1 of 1: Adenosylhomocysteinase, gene ahcY (BCG_3277c), UniProt A1KNQ0, EC 3.13.2.1
  S-adenosyl-L-homocysteine + H2O = L-homocysteine + adenosine [RHEA:21708]
  Cofactors: NAD(+)
  Location: Cytoplasm
  Evidence for the pathway: by sequence model
